Pathway figure: Tmem64 modulates calcium signaling during RANKL-mediated osteoclast differentiation
Paper: Tmem64 modulates calcium signaling during RANKL-mediated osteoclast differentiation. Hyunsoo Kim, et al. Cell Metab. ;17(2):249-260. PMC3569742, Figure 6
Possible Mus musculus genes, matched automatically to the figure's text: wn, Tmem64, Nfatc1

Caption: Shown are mechanisms that involve the RANKL-stimulated Ca2+ signal pathway. Association between Tmem64 and SERCA2 in the ER leads to cytosolic Ca2+ spiking for activation of NFATc1 and production of mitochondrial ROS, thereby triggering a Ca2+signaling cascades that promote osteoclast differentiation and activation.
